MNXR189500: S-glutathionyl-2-4-dinitrobenzene exchange

Reaction: 2,4-dinitrophenyl-S-glutathione [side 1] = 2,4-dinitrophenyl-S-glutathione [side 2]
Mass and charge balanced. Transport between compartments.

The same reaction in each source database:
- BiGG EX_HC02200_e (S-glutathionyl-2-4-dinitrobenzene exchange): S-glutathionyl-2-4-dinitrobenzene [model boundary] = S-glutathionyl-2-4-dinitrobenzene [extracellular]
- SABIO-RK 13439: S-(2,4-Dinitrophenyl)glutathione [inside] <=> S-(2,4-Dinitrophenyl)glutathione [outside]
